Propanoate metabolism in Rothia mucilaginosa ATCC 25296
Subsystem of iRM23NL: Genome-scale metabolic model of Rothia mucilaginosa DSM20746 (BioModels MODEL2310240001), a genome-scale metabolic model of Rothia mucilaginosa ATCC 25296. It holds 5 reactions and 4 genes.

reaction | equation | compartment | EC | gene rule | PMID
Acetyl-CoA carboxylase | Acetyl-CoA + ATP + Bicarbonate -> ADP + H+ + Malonyl CoA + Phosphate | cytosol | 6.4.1.2 | - | -
Methylglyoxal synthase | Dihydroxyacetone phosphate -> Methylglyoxal + Phosphate | cytosol | 4.2.3.3 | none (spontaneous) | -
Aldose reductase (methylglyoxal) | H+ + Methylglyoxal + NADPH -> Acetol cytosol + NADP+ | cytosol | 1.1.1.- | ROTMU0001_RS07305 or ROTMU0001_RS07635 | -
Phosphate acetyltransferase | Phosphate + Propanoyl-CoA -> CoA + Propanoyl phosphate | cytosol | 2.3.1.222, 2.3.1.8 | - | -
Succinyl-CoA synthetase (ADP-forming) | ATP + CoA + Succinate <-> ADP + Phosphate + Succinyl-CoA | cytosol | 6.2.1.5 | sucC and sucD | -